DNA Methylation Malleability and Dysregulation in Cancer Progression: Understanding the Role of PARP1
DNA Methylation Malleability and Dysregulation in Cancer Progression: Understanding the Role of PARP1. Rakesh Srivastava, et al. Biomolecules. 2022 Mar;12(3):417. PMC8946700, F3

Steps for dynamic modifications of Cytosine and TET-mediated oxidation. (A) The methylation of deoxycytosine (C) residues to 5-methylcytosine (5mC) are introduced by DNA methyltransferase (DNMT) enzymes and sequentially oxidized by ten–eleven translocation (TET) enzymes via 5-hydroxymethylcytosine (5mC), 5-formylcytosine (5fC) and 5-carboxylcytosine (5caC). SAM, S-adenosylmethionine; SAH, S-adenosylhomocysteine; α-KG, α-ketoglutarate. (B) 5fC and 5caC are identified and excised by thymine DNA glycosylase (TDG) to produce an abasic site. The base-excision-repair (BER) pathway implicates excision of the abasic site, replacement of the nucleotide using unmodified deoxycytidine triphosphate (dCTP) by a DNA polymerase (generating pyrophosphate, PPi) and ligation to repair the nick.
